E2f2 (MGI:MGI:1096341)
GO-CAM causal activity model. Organism: Mus musculus.

Annotated activities:
- E2f2 has DNA-binding transcription factor activity [direct assay: PMID 11095619]
- E2f2 acts causally upstream of or within intrinsic apoptotic signaling pathway by p53 class mediator [direct assay: PMID 11095619]
- E2f2 acts causally upstream of or within regulation of cell cycle [direct assay: PMID 11095619]
- E2f2 acts causally upstream of or within lens fiber cell apoptotic process [direct assay: PMID 11095619]
- E2f2 acts causally upstream of or within regulation of DNA-templated transcription [direct assay: PMID 11095619]
- E2f2 has protein binding; input Tfdp1 [physical interaction: PMID 15448153]
Other statements:
- E2f2 (located in nucleus) [direct assay: PMID 10082561]